olig4 (ZFIN:ZDB-GENE-030131-3580)
GO-CAM causal activity model. Organism: Danio rerio.

Annotated activities:
- olig4 acts causally upstream of or within regulation of neuron differentiation [PMID 15731351]